Type: protein
Organism: Homo sapiens

Curated causal relations that act on it:
1. FOXE1 (Forkhead box protein E1) increases the expression of [this protein] by transcriptional regulation (indirect).
  Evidence (PMID 21177256; Mus musculus): The [this protein] and TGF-β3 up-regulation in response to FOXE1 at both transcriptional and translational levels and the recruitment of FOXE1 to specific binding motifs, together with the transactivation of the promoters of these genes, indicate that [this protein] and TGF-β3 are direct FOXE1 targets.
2. DLX2 (Homeobox protein DLX-2) down-regulates the activity of [this protein] by binding.
  Evidence (PMID 9111364; Mus musculus, NIH-3T3 cell; 2): We demonstrate that dimerization by Msx and Dlx proteins is mediated through their homeodomains and that the residues required for this interaction correspond to those necessary for DNA binding. Unlike most other known examples of homeoprotein interactions, association of Msx and Dlx proteins does not promote cooperative DNA binding; instead, dimerization and DNA binding are mutually exclusive activities. Msx proteins act as transcriptional repressors and Dlx proteins act as activators, while in combination, Msx and Dlx proteins counteract each other's transcriptional activities.
3. DLX5 (Homeobox protein DLX-5) down-regulates the activity of [this protein] by binding.
  Evidence (PMID 9111364; Mus musculus, NT2/D1 cell; 2): We demonstrate that dimerization by Msx and Dlx proteins is mediated through their homeodomains and that the residues required for this interaction correspond to those necessary for DNA binding. Unlike most other known examples of homeoprotein interactions, association of Msx and Dlx proteins does not promote cooperative DNA binding; instead, dimerization and DNA binding are mutually exclusive activities. Msx proteins act as transcriptional repressors and Dlx proteins act as activators, while in combination, Msx and Dlx proteins counteract each other's transcriptional activities.
4. LHX2 (LIM/homeobox protein Lhx2) down-regulates the activity of [this protein] by binding.
  Evidence (PMID 9697309; in vitro; 2): Protein complex formation between [this protein] and Lhx2 homeoproteins is incompatible with DNA binding activity

Regulated entity: MSX1
Identifier: P28360
Protein name: Homeobox protein MSX-1